The involvement of SUPPRESSOR OF GAMMA RESPONSE 1 (SOG1) in acute responses of A
Suppressor of Gamma Response 1 Modulates the DNA Damage Response and Oxidative Stress Response in Leaves of Cadmium-Exposed Arabidopsis thaliana. Sophie Hendrix, et al. Front Plant Sci. 2020;11:366. PMC7145961, F5

Schematic overview of the involvement of SUPPRESSOR OF GAMMA RESPONSE 1 (SOG1) in acute responses of A. thaliana leaves to cadmium (Cd) exposure. SOG1 regulates the Cd-induced DNA damage response, controlling cell cycle progression, DNA repair and cell death. Additionally, it regulates the Cd-induced oxidative signaling pathway, as it affects the extent of reactive oxygen species (ROS) production, ethylene signaling and glutathione (GSH) biosynthesis. The involvement of SOG1 in Cd-induced oxidative signaling possibly results from its direct interaction with the promoter of OXIDATIVE SIGNAL-INDUCIBLE 1 (OXI1). The latter is responsible for activation of a mitogen-activated kinase (MPK) signaling cascade, ultimately inducing ethylene biosynthesis. Whether Cd exposure activates SOG1 through (ROS-induced) DNA damage or through an alternative mechanism remains to be elucidated (indicated in dashed arrows). ACS, 1-amino-cyclopropane-1-carboxylate synthase; RBOH, respiratory burst oxidase homolog.
